Functional roles, each with the reactions it catalyses.

Menaquinone-specific isochorismate synthase (EC 5.4.4.2)
  rxn01258: Chorismate <=> Isochorismate
2-succinyl-5-enolpyruvyl-6-hydroxy-3-cyclohexene-1-carboxylic-acid synthase (EC 2.2.1.9)
  rxn11702: 2-Oxoglutarate + H+ + Isochorismate <=> CO2 + 2-Succinyl-5-enolpyruvyl-6-hydroxy-3-cyclohexene-1-carboxylate
O-succinylbenzoate synthase (EC 4.2.1.113)
  rxn02832: SHCHC => H2O + Succinylbenzoate
O-succinylbenzoic acid--CoA ligase (EC 6.2.1.26)
  rxn02831: ATP + CoA + Succinylbenzoate <=> PPi + AMP + Succinylbenzoyl-CoA
Naphthoate synthase (EC 4.1.3.36)
  rxn02898: Succinylbenzoyl-CoA => CoA + 1-4-Dihydroxy-2-naphthoate
  rxn05024: H+ + Succinylbenzoyl-CoA => H2O + 1,4-Dihydroxy-2-naphthoyl-CoA
1,4-dihydroxy-2-naphthoate octaprenyltransferase (EC 2.5.1.74)
  rxn04673: 1-4-Dihydroxy-2-naphthoate + Phytyl diphosphate => CO2 + PPi + H+ + Demethylphylloquinone
  rxn08333: H+ + 1-4-Dihydroxy-2-naphthoate + Farnesylfarnesylgeraniol => CO2 + PPi + 2-Demethylmenaquinol 8
2-heptaprenyl-1,4-naphthoquinone methyltransferase (EC 2.1.1.163)
  rxn04674: S-Adenosyl-L-methionine + Demethylphylloquinone <=> S-Adenosyl-homocysteine + H+ + Vitamin K1

The SEED subsystem above is Menaquinone and Phylloquinone Biosynthesis.
Class: Cofactors, Vitamins, Prosthetic Groups, Pigments > Quinone cofactors